# CBLIF
Organism: Homo sapiens
Identifier: P27352
Protein name: Cobalamin binding intrinsic factor

Regulation collected from pathway and interaction resources:
1. Binding partners, no direction known: CBLIF [DIP, HINT; PMID 17954916, 20237569]; CUBN [DIP, HINT, HPRD; PMID 20237569, 9572993]

Intercellular roles and location: ecm, extracellular, intracellular, secreted